Pathway: wybutosine-tRNA(Phe) biosynthesis
Organism: Pongo abelii (Sumatran orangutan) (Pongo pygmaeus abelii)

Class: tRNA modification

Member: S-adenosyl-L-methionine-dependent tRNA 4-demethylwyosine synthase TYW1, gene TYW1, UniProt Q5REF9, EC 4.1.3.44
  N(1)-methylguanosine(37) in tRNA(Phe) + pyruvate + S-adenosyl-L-methionine => 4-demethylwyosine(37) in tRNA(Phe) + 5'-deoxyadenosine + L-methionine + CO2 + H2O [RHEA:36347]
  Cofactors: [4Fe-4S] cluster
Member: tRNA wybutosine-synthesizing protein 3 homolog, gene TYW3, UniProt Q5R5S9, EC 2.1.1.282
  4-demethyl-7-[(3S)-3-amino-3-carboxypropyl]wyosine(37) in tRNA(Phe) + S-adenosyl-L-methionine => 7-[(3S)-3-amino-3-carboxypropyl]wyosine(37) in tRNA(Phe) + S-adenosyl-L-homocysteine + H(+) [RHEA:36635]
  Function: S-adenosyl-L-methionine-dependent methyltransferase involved in the biosynthesis of wybutosine, a hyper modified guanosine with a tricyclic base located at position 37 of eukaryotic phenylalanine tRNA (tRNA(Phe)) that contributes to maintenance of the translational reading frame. Catalyzes the methylation of 4-demethylwyosine, generating intermediates required for the formation of mature wybutosine.
